Paqr8, progestin and adipoQ receptor family member VIII (Mus musculus)
============================================================

Lipid-related gene in the LIPID MAPS Proteome Database (LMP000227). Gene ID 74229. UniProt Q80ZE5.

Synonyms: 1700019B16Rik; 3110001D06Rik
Alternate names: membrane progestin receptor beta; mPR beta
Map Location: 1 1 A5
Function: Steroid membrane receptor. Binds progesterone. May be involved in oocyte maturation. {ECO:0000269 PubMed:12601167}.
Similarity: Belongs to the ADIPOR family. {ECO:0000305}.
Subcellular Location: Cell membrane {ECO:0000250}; Multi-pass membrane protein {ECO:0000250}.
Tissue Specificity: Expressed in brain and testis. {ECO:0000269 PubMed:11676489}.
GO function: steroid binding (IBA); steroid hormone receptor activity (IBA)
GO process: multicellular organismal development (IEA); oogenesis (IEA); response to steroid hormone (IBA); steroid hormone mediated signaling pathway (IBA)
GO component: integral component of membrane (IEA); plasma membrane (IBA)
Domains: AdipoR/Haemolysin-III-related